# DeoR family transcriptional regulator, L-fucose operon activator
KEGG ortholog K02430
Symbol: fucR

## Functional classification
- KEGG Orthology (KO) > Brite Hierarchies > Protein families: genetic information processing > Transcription factors
- Transcription factors > Prokaryotic type > Helix-turn-helix > DeoR family

## Genes in model organisms
- Escherichia coli K-12 MG1655: fucR

## Cross-references
- COG: COG1349
